RBM34: innate immunity interactions
Curated in InnateDB. Organism: Homo sapiens.

SUZ12 physically associates with RBM34 (physical association). anti bait coimmunoprecipitation, epithelial cell, prostate gland, PMID 24457600